One subsystem of OptFlux repository model iCyc792, a genome-scale metabolic model of an organism that the file does not name: 1 reaction and 1 gene.
The model file names no subsystems; reactions are grouped by the subsystem or pathway that their identifiers have in BiGG, VMH, KEGG or MetaCyc, so a group may be only a fragment of its pathway.

reaction | equation | compartment | EC | gene rule | PMID
(R)-3-Hydroxybutanoate:NAD+ oxidoreductase | NAD + (R)-3-Hydroxybutanoate <-> NADH + H+ + Acetoacetate | cytosol | 1.1.1.30 | PCC7424_0442 | -

Subsystem: Synthesis and degradation of ketone bodies